Organism: Homo sapiens
Category: Metabolite Pathway / Metabolic

Description
Bismuth subgallate is a drug that is not metabolized by the human body as determined by current research and biotransformer analysis. Bismuth subgallate passes through the liver and is then excreted from the body mainly through the kidney.

Proteins
Solute carrier organic anion transporter family member 1B1 (SLCO1B1, Q9Y6L6)

Compounds and other labels in the diagram
Bismuth; Liver

References
PMID 29126136, PMID 10358072, PMID 10601278, PMID 10644574

Pathway: Bismuth subgallate Drug Metabolism (SMP0130924, PW132592)